Text mining of the figure suggests these Homo sapiens genes: CTSO, DLD, ULK1, BCL2, ALG13, ATG7, AMBRA1, ATG5, ATG12

Caption: Schematic representation of the regulation of the autophagy-lysosome system in response to severe energy deficit and its modulation by exercise. An upregulation of numerous genes involved in the ubiquitin-proteasome and the autophagy-lysosome degradation pathways is seen after the CRE phase, primarily in the vastus lateralis. Elevated levels of cortisol with low insulin, testosterone, and leptin levels did not prevent increased inhibitory phosphorylation of FoxO1 and FoxO3a in the deltoid muscles, which was blunted by prolonged low-intensity exercise in the vastus lateralis, despite inactivation of the PI3K/Akt/mTOR pathway []. FoxOs orchestrate the activation of the ubiquitin-proteasome and autophagy-lysosomal degradation pathways. Upon FoxOs unchanged or reduced activation, the levels of E3 ligases MuRF1 and MAFbx are not augmented, limiting the ubiquitin-mediated tagging of proteins for proteasomal degradation. The central role in the antagonistic regulation of catabolic and anabolic signals driven by eIF3f is not altered as a consequence of its MAFbx-dependent degradation. AMPK can activate FoxO3a via phosphorylation or independently stimulate degradation via the autophagy-lysosomal pathway. A severe energy deficit induces autophagy activation via higher Thr172 AMPKα in all muscles, although the augmented fractional phosphorylation at Thr172 solely present in the deltoid muscles indicates inactivation by a large exercise volume in the lower extremities. AMPKα directly increases activation of ULK1 through phosphorylation at Ser555, an effect abrogated in the vastus lateralis by high-volume exercise. AMPK and ULK1 propagate downstream signaling by altering the regulation of the Beclin 1/Vps34 complex, whose fine integration and functioning is required for complete autophagosome formation. An increased phosphorylated Beclin 1 at Ser15 can be sufficient to regulate the levels of the entire complex, and likely the augmented phosphorylation present only in the deltoid muscles elicits stimulation of autophagy induction, which was not present in the vastus lateralis. No sign of increased LC3BII or conversion of LC3BI to LC3BII is suggestive of an overall unchanged rate of autophagosome formation. The enhanced accumulation of the sequestosome 1 (p62/SQSTM1) in all muscles but preferentially in the vastus lateralis, is supportive of an inhibition of autophagic flux modulated by the volume of exercise performed by the skeletal muscles, as p62/SQSTM1 is an acceptor of ubiquitinated substrates whose expression should be lowered following lysosomal degradation. The arrows included inside dashed grey boxes illustrate the overall protein expression changes in this investigation split in the deltoid muscles (mean of both arms) and vastus lateralis and are shown beside the specific markers. Thin arrows in green (total form) and black (phosphorylated form) depict the overall direction of the outcomes (increase/decrease) for the particular muscle group. Thick arrows in blue depict the overall effect on stimulation/inhibition of the ubiquitin-proteasome or autophagy-lysosomal degradation pathways. The size of the arrow is representative of the magnitude of the change. Activatory/inhibitory actions are represented by blue/red connecting lines (dashed if changes in location are present). Differentially expressed genes refer to an upregulation unless an asterisk (*) is placed on the gene name (downregulation). Abbreviations not defined in the text: AMBRA1, activating molecule in BECN1 regulated autophagy protein 1; Atg4/5/7/12/13, autophagy-related 4/5/7/12/13; BCL2, B-cell lymphoma 2; FIP200, focal adhesion kinase family-interacting protein of 200 kDa; Vps15, vacuole protein sortin 15.
Paper: Exercise Mitigates the Loss of Muscle Mass by Attenuating the Activation of Autophagy during Severe Energy Deficit. Marcos Martin-Rincon, et al. Nutrients. 2019 Nov;11(11):2824. PMC6893734, Figure 6
Pathway figure: Schematic representation of the regulation of the autophagy-lysosome system in response to severe energy deficit and its modulation by exercise
